# The Antibacterial Peptide Lebocin (Lebocin) Family (TC 1.C.117)

Transporter Classification Database family. Class 1: Channels/Pores; subclass 1.C: Pore-Forming Toxins (Proteins and Peptides). 3 transport systems.

1.C.117.1.1  O-glycosidylated antimicrobial peptide, lebocin-1 (Leb1) of 179 aas and 1 N-terminal TMS (Hara and Yamakawa 1995).
Example: Lebocin of Bombyx mori [Insects]
Substrates: molecule
Protein: P54684 - Lebocin-1/2 - Bombyx mori (Silk moth) - Secreted

1.C.117.1.2  Lebocin precursor of 143 aas
Example: Lebocin of Trichoplusia ni (Cabbage looper) [Insects]
Substrates: molecule
Protein: Q9GQM4 - Lebocin - Trichoplusia ni (Cabbage looper) - 1 TMS

1.C.117.1.3  Lebocin of 145 aas
Example: Lebocin of Chrysodeixis includens (Soybean looper) (Pseudoplusia includens) [Insects]
Substrates: molecule
Protein: Q6QMF1 - Lebocin - Chrysodeixis includens (Soybean looper) - 1 TMS